Ripretinib (USAN)
KEGG drug D11353
Also called: Qinlock (TN)

[Properties]
* Formula: C24H21BrFN5O2
* Exact mass: 509.0863
* Mol weight: 510.36

[Efficacy]
* Antineoplastic, Receptor tyrosine kinase inhibitor

[Diseases]
* Gastrotintestinal stromal tumor

[Targets]
* KIT (CD117)
* PDGFRA

[Pathways of the targets]
* Phospholipase D signaling pathway (hsa04072)
* PI3K-Akt signaling pathway (hsa04151)
* Pathways in cancer (hsa05200)

[Class]
* Antineoplastic
* DG01918  Tyrosine kinase inhibitor
* DG01917  Receptor tyrosine kinase inhibitor

[Classification]
* Anatomical Therapeutic Chemical (ATC) classification > L ANTINEOPLASTIC AND IMMUNOMODULATING AGENTS > L01 ANTINEOPLASTIC AGENTS > L01E PROTEIN KINASE INHIBITORS > L01EX Other protein kinase inhibitors > L01EX19 Ripretinib
* USP drug classification > Antineoplastics > Molecular Target Inhibitors > PDGFR Alpha Inhibitors > Ripretinib
* Drug groups > Antineoplastic > DG01918  Tyrosine kinase inhibitor > DG01917  Receptor tyrosine kinase inhibitor
* Target-based classification of drugs > Protein kinases > Receptor tyrosine kinases (RTK) > PDGFR family > PDGFRA
* Target-based classification of drugs > Protein kinases > Receptor tyrosine kinases (RTK) > PDGFR family > KIT (CD117)
* New drug approvals in the USA [br08319.html] > New molecular entities and new therapeutic biological products
* New drug approvals in Europe [br08329.html] > European public assessment reports (EPAR) authorised medicine
* New drug approvals in the USA, Europe and Japan [br08328.html] > Approval dates by FDA, EMA and PMDA

[Comment]
* ATC code: L01EX19
* Product: D11353<US>

[Cross-references]
* CAS: 1442472-39-0
* PubChem: 384585331
